(1-O-phosphoryl-N-acetyl-beta-D-galactosaminyl)-(1->6)-beta-D-glucosyl-(1->3)-(1-O-phosphoryl-N-acetyl-beta-D-galactosaminyl)-sn-glycerophospho-4-O-N-acetyl-beta-D-mannosaminyl-(1->4)-N-acetyl-alpha-D-glucosaminyl-diphospho-ditrans,octacis-undecaprenol (cpd34405) in ModelSEED biochemistry

formula C96H158N4O43P5, charge -5, mass 2211.174; SMILES CC(=O)N[C@@H]1[C@H](OC2[C@@H](CO)O[C@H](OP(=O)([O-])OP(=O)([O-])OC/C=C(/C)CC/C=C(/C)CC/C=C(/C)CC/C=C(/C)CC/C=C(/C)CC/C=C(/C)CC/C=C(/C)CC/C=C(/C)CC/C=C(\C)CC/C=C(\C)CCC=C(C)C)[C@H](NC(C)=O)[C@H]2O)O[C@H](CO)[C@@H](OP(=O)([O-])OC[C@H](O)COP(=O)([O-])O[C@@H]2O[C@H](CO)[C@H](O)[C@H](O[C@@H]3O[C@H](COP(=O)([O-])O[C@@H]4O[C@H](CO)[C@H](O)[C@H](O)[C@H]4NC(C)=O)[C@@H](O)[C@H](O)[C@H]3O)[C@H]2NC(C)=O)[C@@H]1O; InChIKey TYMKFVFBSXXMFU-RJNRLDLZSA-I

Synonyms: GalNAc-P-Glc-GalNAc-P-Gro-P-ManNAc-GlcNAc-PP-undecaprenol

MetaCyc CPD-19342

Formed in:
- Glc-GalNAc-P-Gro-P-ManNAc-GlcNAc-PP-undecaprenol + UDP-GalNAc <=> H+ + UMP + (1-O-phosphoryl-N-acetyl-beta-D-galactosaminyl)-(1->6)-beta-D-glucosyl-(1->3)-(1-O-phosphoryl-N-acetyl-beta-D-galactosaminyl)-sn-glycerophospho-4-O-N-acetyl-beta-D-mannosaminyl-(1->4)-N-acetyl-alpha-D-glucosaminyl-diphospho-ditrans,octacis-undecaprenol (rxn41201)
Consumed in:
- UDP-glucose + (1-O-phosphoryl-N-acetyl-beta-D-galactosaminyl)-(1->6)-beta-D-glucosyl-(1->3)-(1-O-phosphoryl-N-acetyl-beta-D-galactosaminyl)-sn-glycerophospho-4-O-N-acetyl-beta-D-mannosaminyl-(1->4)-N-acetyl-alpha-D-glucosaminyl-diphospho-ditrans,octacis-undecaprenol <=> UDP + H+ + Glc-GalNAc-P-Glc-GalNAc-P-Gro-P-ManNAc-GlcNAc-PP-undecaprenol (rxn47750)